Reaction: NAD+ + L-Fucose <-> L-Fucono-1,5-lactone + NADH (SABIO-RK)

Microbacterium luteolum: pyridoxal 4-dehydrogenase (EC 1.1.1.107).
  NAD+ + L-Fucose => L-Fucono-1,5-lactone + NADH; recombinant; pH 8, 30 °C; Km(NAD+) 4.2e-05 ± 3e-06 M, Km(L-Fucose) 0.00041 ± 5e-05 M, kcat/Km(L-Fucose) 3.049e+05 M^-1 s^-1, kcat 125 ± 2 s^-1, concentration(NAD+) 0.001 M